MNXR188315: Lactose transport via proton symport

Reaction: PMF (MNXM01) [side 1] + lactose (MNXM1104432) [side 1] = PMF (MNXM01) [side 2] + lactose (MNXM1104432) [side 2]
Mass and charge balanced. Transport between compartments.

The same reaction in each source database:
- BiGG LCTSt (Lactose transport via proton symport): H+ [cytosol] + Lactose C12H22O11 [cytosol] = H+ [extracellular] + Lactose C12H22O11 [extracellular]
- BiGG LCTStpp (Lactose transport via proton symport (periplasm)): H+ [cytosol] + Lactose C12H22O11 [cytosol] = H+ [periplasm] + Lactose C12H22O11 [periplasm]
- Rhea 28867: lactose(in) + H(+)(in) = lactose(out) + H(+)(out)
